Pathway figure: Ethylene signaling pathway
Paper: Mechanistic Insights in Ethylene Perception and Signal Transduction. Chuanli Ju, et al. Plant Physiol. 2015 Sep;169(1):85-95. PMC4577421, F2
Text mining of the figure suggests these Homo sapiens genes: RTE1, EBF2, EBF1

Caption: Schematic model of the ethylene signaling pathway. In the absence of ethylene perception (left), the formation of functional ethylene receptors depends on a copper cofactor provided by the copper transporter RESPONSIVE TO ANTAGONIST1 (RAN1), as well as activation by REVERSION-TO-ETHYLENE SENSITIVITY1 (RTE1), which depends on cytochrome b5 (). The ethylene receptors (represented here by ETR1 and ERS1 homodimers) at the endoplasmic reticulum () membrane are in a protein complex with downstream components EIN2 and CTR1. The receptors associate with and activate (by an undefined signaling mechanism) the CTR1 protein kinase domain (KD), which phosphorylates the EIN2 C-terminal domain. Phosphorylation prevents EIN2 from signaling, and EIN2 is targeted for 26S proteasomal degradation by F-box proteins ETHYLENE INSENSITIVE2 TARGETING PROTEIN1 (ETP1) and ETP2. Meanwhile, in the nucleus, the F-box proteins ETHYLENE INSENSITIVE3 BINDING F-BOX1 (EBF1) and EBF2 target the EIN3/EIL1 transcription factors for 26S proteasomal degradation (only EIN3 is shown), preventing induction of gene expression such that there is no ethylene response. Additionally, there is a postulated secondary pathway from the receptors involving autophosphorylation of the His by the receptor His kinase () domain, and transfer of the phosphate to the receiver () domain, followed by transfer of the phosphate to ARABIDOPSIS HIS PHOSPHOTRANSFER (AHP), which is released by a conformational change in the receptors (indicated by the altered shapes of the and domains between the left and right sides) when they bind ethylene (right). The binding of ethylene (right) inactivates ethylene receptor signaling (indicated by the altered shapes of the and domains between the left and right sides). In addition, the levels of ERS1 and other ethylene receptor isoforms (not shown) increase (represented by the darker color on the right side relative to the left side) due to transcriptional induction, but reach an equilibrium state due to being degraded by the 26S proteasome. CTR1 levels increase in the complex as well (represented by the darker color on the right side relative to the left side) due to the increased level of ethylene receptors and protect the ETR1 receptor from proteolysis. However, the ethylene receptors no longer activate CTR1, and therefore, EIN2 is no longer phosphorylated. Instead, a cytoplasmic portion of EIN2 is proteolytically cleaved by an unidentified protease, and the liberated C-terminal portion of EIN2 () moves into the nucleus where signal transmission results in EIN2-dependent 26S proteasomal degradation of the F-box proteins EBF1/2 and, consequently, the stabilization and accumulation of master transcription factors EIN3/EIL1. EIN3/EIL1 activate a transcriptional cascade that includes the downstream ERF1 transcription factor gene. An exoribonuclease (EXORIBONUCLEASE4 [XRN4]) also plays an indirect role in the repression of EBF1/2 mRNA.
